MNXR151489: reaction in the MetaNetX namespace

Reaction: L-alanine (MNXM1105732) + L-tyrosine (MNXM76) = Ala-Tyr (MNXM1368453) + H2O (WATER)
Mass and charge balanced.
EC numbers: 3.4.13

The same reaction in each source database:
- SABIO-RK 8152: H2O + L-Alanyl-L-tyrosine = L-Alanine + L-Tyrosine
